Pyridoxal 5'-phosphate salvage in Xylella fastidiosa (strain Temecula1 / ATCC 700964)

Class: Cofactor metabolism

Sub-pathway: pyridoxal 5'-phosphate from pyridoxamine 5'-phosphate
Step 1 of 1: Pyridoxine/pyridoxamine 5'-phosphate oxidase, gene pdxH (PD_0583), UniProt Q87DU7, EC 1.4.3.5
  pyridoxamine 5'-phosphate + O2 + H2O = pyridoxal 5'-phosphate + H2O2 + NH4(+) [RHEA:15817]
  pyridoxine 5'-phosphate + O2 = pyridoxal 5'-phosphate + H2O2 [RHEA:15149]
  Cofactors: FMN
  Evidence for the pathway: by sequence model

Sub-pathway: pyridoxal 5'-phosphate from pyridoxine 5'-phosphate
Step 1 of 1: Pyridoxine/pyridoxamine 5'-phosphate oxidase, gene pdxH (PD_0583), UniProt Q87DU7, EC 1.4.3.5
  pyridoxamine 5'-phosphate + O2 + H2O = pyridoxal 5'-phosphate + H2O2 + NH4(+) [RHEA:15817]
  pyridoxine 5'-phosphate + O2 = pyridoxal 5'-phosphate + H2O2 [RHEA:15149]
  Cofactors: FMN
  Evidence for the pathway: by sequence model
